Subunit: NDOR1
Organism: Homo sapiens

Complexes listed under this subunit:
1. NDOR1 x2 [PDB; PDB:4h2d]